MNXR182196: methane,quinol:oxygen oxidoreductase

Reaction: 2-demethylmenaquinone-8 (MNXM2178) + methanol (MNXM729799) + H2O (WATER) = 2-demethylmenaquinol-8 (MNXM558) + O2 (MNXM735438) + methane (MNXM739586)
Mass and charge balanced.
Compounds:
- 2-demethylmenaquinone-8 (MNXM2178; chebi:48455), C50H70O2, charge 0, SMILES CC(C)=CCC/C(C)=C/CC/C(C)=C/CC/C(C)=C/CC/C(C)=C/CC/C(C)=C/CC/C(C)=C/CC/C(C)=C/CC1=CC(=O)C2=CC=CC=C2C1=O
- methanol (MNXM729799; chebi:17790), CH4O, charge 0, SMILES [H]OC([H])([H])[H]
- H2O (WATER; mnx:WATER), H2O, charge 0, SMILES [H]O[H]
- 2-demethylmenaquinol-8 (MNXM558; chebi:61873), C50H72O2, charge 0, SMILES CC(C)=CCC/C(C)=C/CC/C(C)=C/CC/C(C)=C/CC/C(C)=C/CC/C(C)=C/CC/C(C)=C/CC/C(C)=C/CC1=CC(O)=C2C=CC=CC2=C1O
- O2 (MNXM735438; chebi:15379), O2, charge 0, SMILES O=O
- methane (MNXM739586; chebi:16183), CH4, charge 0, SMILES [H]C([H])([H])[H]
EC numbers: 1.14.18.3 (methane monooxygenase (particulate))

The same reaction in each source database:
- ModelSEED rxn37115 (methane,quinol:oxygen oxidoreductase; RXN-12219.c.metaexp.CPD-12115_DEMETHYLMENAQUINONE; methane monooxygenase (particulate)): O2 + Methane + 2-Demethylmenaquinol 8 = H2O + Methanol + 2-Demethylmenaquinone 8
- ModelSEED rxn37122 (methane,quinol:oxygen oxidoreductase; RXN-12219.e.metaexp.CPD-12115_DEMETHYLMENAQUINONE; methane monooxygenase (particulate)): O2 + Methane + 2-Demethylmenaquinol 8 = H2O + Methanol + 2-Demethylmenaquinone 8
